Wls (MGI:MGI:1915401)
Organism: Mus musculus
Type: Gene Ontology causal activity model
Gene products: Tmem132a, Wls, Wnt3a, Wnt5a

Activities:
1. protein binding, enabled by Wls [physical interaction: PMID 33324648]
   input: Tmem132a [PMID 33324648]

2. protein binding, enabled by Wls [physical interaction: PMID 33324648]
   input: Wnt3a [PMID 33324648]

3. protein binding, enabled by Wls [physical interaction: PMID 33324648]
   input: Wnt5a [PMID 33324648]

4. activity of Wls [direct assay: PMID 33324648]
   is causally upstream of or within step 5 (Wnt protein secretion) [direct assay: PMID 33324648]

5. Wnt protein secretion
   input: Wnt3a [PMID 33324648]; Wnt5a [PMID 33324648]
Other statements:
- Wls (located in endoplasmic reticulum) [direct assay: PMID 33324648]
- Wls (located in plasma membrane) [direct assay: PMID 33324648]